The observed synthetic sick phenotype of Δmla with obgE*
The Mla pathway in Acinetobacter baumannii has no demonstrable role in anterograde lipid transport. Matthew J Powers, et al. eLife. 2020;9:e56571. PMC7500953, F7

Mla mutants normally exhibit a 2-4X increase in OMV production, due in large part to the perturbed asymmetry of the OM (). Additional evidence in E. coli suggests that fatty acids derived from OM phospholipase activity (PldA) stimulate lipid A biosynthesis (). These factors result in an increased need for de novo fatty acid biosynthesis to contend with the rate of loss at the OM. Concurrently in the cytoplasm, the stringent response alarmone ppGpp has been shown to inhibit fatty acid biosynthesis (). We know that Mla-null mutants (demonstrated here with dashed lines) with obgE* accumulate ppGpp at levels greater than that of WT (, ). ObgE* could be acting through either partial inhibition of the hydrolysis of (p)ppGpp to GTP/GDP (red bars) or stimulating the hydrolysis of pppGpp to ppGpp (red arrow). The resultant accumulation of ppGpp would repress fatty acid biosynthesis despite the global need for increased biosynthesis due to OMV production.
